Possible Homo sapiens genes, matched automatically to the figure's text: GBGT1

Caption: Biosynthesis of UDP-N-acetyl-D-glucosamine (UDP-GlcNAc). The pathways from [U-13C]-glucose to the four biochemical subunits are outlined. The glucose moiety (red) is directly incorporated into UDP-GlcNAc. The acetyl moiety (blue) is incorporated via glycolysis. The ribose moiety (yellow) is incorporated via the pentose phosphate pathway and pyrimidine biosynthesis. The uracil moiety is derived from acetyl-CoA through the Krebs cycle to form aspartate where it is combined with carbamoyl phosphate leading to pyrimidine synthesis (green).
Paper: A novel deconvolution method for modeling UDP-N-acetyl-D-glucosamine biosynthetic pathways based on 13C mass isotopologue profiles under non-steady-state conditions. Hunter NB Moseley, et al. BMC Biol. 2011;9:37-37. PMC3126751, F1
Pathway figure: Biosynthesis of UDP-N-acetyl-D-glucosamine (UDP-GlcNAc)
